A compound

## Properties
- Formula: C8H14NO6R

## Reactions
- UDP-N-acetyl-D-galactosamine + Polypeptide <=> UDP + this compound (R02183, EC 2.4.1.41)
- UDP-N-acetyl-alpha-D-glucosamine + this compound <=> UDP + N-Acetyl-beta-D-glucosaminyl-(1->3)-N-acetyl-D-galactosaminyl-R (R03513, EC 2.4.1.147)

## Pathways
- Mucin type O-glycan biosynthesis (map00512)
- Metabolic pathways (map01100)

Name of this compound: N-Acetyl-alpha-D-galactosaminyl-polypeptide
KEGG compound C04387
Also called: N-Acetyl-alpha-D-galactosaminyl-R; N-Acetyl-D-galactosaminyl-polypeptide; N-Acetyl-D-galactosaminyl-R; Tn antigen

## Comment
- Generic compound in reaction hierarchy
- R = Ser/Thr residue of glycoprotein
- Same as: G00023

## Cross-references
- PubChem: 7028
